Reactions of EC class 5.4.99 outside named pathways (BKMS-react)

1. Sucrose = 6-O-alpha-D-glucopyranosyl-D-fructofuranose
   enzyme: isomaltulose synthase (EC 5.4.99.11)
   note: natural substrates
   ids: KEGG R00810,R06217; MetaCyc ISOMALTULOSE-SYNTHASE-RXN; BRENDA BR34,BS393592
2. 2-methylpropanoyl-CoA = butanoyl-CoA
   enzyme: isobutyryl-CoA mutase (EC 5.4.99.13); 2-hydroxyisobutanoyl-CoA mutase (EC 5.4.99.64)
   note: natural substrates
   ids: KEGG R01181; MetaCyc ISOBUTYRYL-COA-MUTASE-RXN; SABIO-RK 1418; BRENDA BR48371
3. tRNA uridine38-40 = tRNA pseudouridine38-40
   enzyme: tRNA pseudouridine38-40 synthase (EC 5.4.99.12)
   note: natural substrates, nucleotide
   ids: MetaCyc TRNA-PSEUDOURIDINE-SYNTHASE-I-RXN; BRENDA BR48376
4. tRNA uridine55 = tRNA pseudouridine55
   enzyme: tRNA pseudouridine55 synthase (EC 5.4.99.25)
   note: natural substrates, nucleotide
   ids: MetaCyc RXN-11839; BRENDA BR49355
5. tRNA uridine65 = tRNA pseudouridine65
   enzyme: tRNA pseudouridine65 synthase (EC 5.4.99.26); multisite-specific tRNA pseudouridine synthase (EC 5.4.99.B22)
   note: natural substrates, nucleotide
   ids: MetaCyc RXN-11840; BRENDA BR49357
6. tRNA uridine13 = tRNA pseudouridine13
   enzyme: tRNA pseudouridine13 synthase (EC 5.4.99.27)
   note: natural substrates, nucleotide
   ids: MetaCyc RXN-11841; BRENDA BR49358
7. tRNA uridine32 = tRNA pseudouridine32
   enzyme: tRNA pseudouridine32 synthase (EC 5.4.99.28)
   note: natural substrates, nucleotide
   ids: MetaCyc RXN-11842; BRENDA BR49359
8. 23S rRNA uridine746 = 23S rRNA pseudouridine746
   enzyme: 23S rRNA pseudouridine746 synthase (EC 5.4.99.29)
   note: natural substrates, nucleotide
   ids: MetaCyc RXN-11843; BRENDA BR49360
9. 16S rRNA uridine516 = 16S rRNA pseudouridine516
   enzyme: 16S rRNA pseudouridine516 synthase (EC 5.4.99.19)
   note: natural substrates, nucleotide
   ids: MetaCyc RXN-11833; BRENDA BR49362
10. 23S rRNA uridine2457 = 23S rRNA pseudouridine2457
   enzyme: 23S rRNA pseudouridine2457 synthase (EC 5.4.99.20)
   note: natural substrates, nucleotide
   ids: MetaCyc RXN-11834; BRENDA BR49363
11. 23S rRNA uridine2604 = 23S rRNA pseudouridine2604
   enzyme: 23S rRNA pseudouridine2604 synthase (EC 5.4.99.21)
   note: natural substrates, nucleotide
   ids: MetaCyc RXN-11835; BRENDA BR49364
12. 23S rRNA uridine2605 = 23S rRNA pseudouridine2605
   enzyme: 23S rRNA pseudouridine2605 synthase (EC 5.4.99.22)
   note: natural substrates, nucleotide
   ids: MetaCyc RXN-11836; BRENDA BR49365
13. (3S)-2,3-epoxy-2,3-dihydrosqualene = (17Z)-protosta-17(20),24-dien-3beta-ol
   enzyme: protostadienol synthase (EC 5.4.99.32)
   note: natural substrates
   ids: MetaCyc RXN-12329; BRENDA BR49627
14. (3S)-2,3-epoxy-2,3-dihydrosqualene = cucurbitadienol
   enzyme: cucurbitadienol synthase (EC 5.4.99.33)
   note: natural substrates
   ids: MetaCyc RXN-12327; BRENDA BR49628
15. (3S)-2,3-epoxy-2,3-dihydrosqualene = camelliol C
   enzyme: camelliol C synthase (EC 5.4.99.38)
   note: natural substrates
   ids: MetaCyc RXN-12330; BRENDA BR49651
16. 21S rRNA uridine2819 = 21S rRNA pseudouridine2819
   enzyme: 21S rRNA pseudouridine2819 synthase (EC 5.4.99.43)
   note: natural substrates, nucleotide
   ids: MetaCyc RXN-12498; BRENDA BR49731
17. tRNA uridine35 = tRNA pseudouridine35
   enzyme:  (EC 5.4.99); multisite-specific tRNA pseudouridine synthase (EC 5.4.99.B22)
   note: natural substrates, nucleotide
   ids: MetaCyc RXN0-7253; BRENDA BR49737
18. mitochondrial tRNA uridine27/28 = mitochondrial tRNA pseudouridine27/28
   enzyme: mitochondrial tRNA pseudouridine27/28 synthase (EC 5.4.99.44)
   note: natural substrates, nucleotide
   ids: MetaCyc RXN-12497; BRENDA BR49741
19. tRNA uridine54 = tRNA pseudouridine54
   enzyme:  (EC 5.4.99); tRNA pseudouridine54 synthase (EC 5.4.99.B25)
   note: The bifunctional archaeal enzyme can function as synthase for both tRNA pseudouridine54 and tRNA pseudouridine55 (cf. |FRAME: RXN-11839 "EC 5.4.99.25, tRNA pseudouridine55 synthase"|) |CITS: [18952823]|.; natural substrates, nucleotide
   ids: MetaCyc RXN-12501; BRENDA BR49743
20. (3S)-2,3-epoxy-2,3-dihydrosqualene = shionone
   enzyme: shionone synthase (EC 5.4.99.46)
   note: natural substrates
   ids: MetaCyc RXN-12841; BRENDA BR49790
21. (3S)-2,3-epoxy-2,3-dihydrosqualene = achilleol B
   enzyme: achilleol B synthase (EC 5.4.99.48)
   note: natural substrates
   ids: MetaCyc RXN-12843; BRENDA BR49850
22. (3S)-2,3-epoxy-2,3-dihydrosqualene = baccharis oxide
   enzyme: baccharis oxide synthase (EC 5.4.99.51)
   note: natural substrates
   ids: MetaCyc RXN-12844; BRENDA BR49853
23. (3S)-2,3-epoxy-2,3-dihydrosqualene = alpha-seco-amyrin
   enzyme: alpha-seco-amyrin synthase (EC 5.4.99.52)
   note: natural substrates
   ids: MetaCyc RXN-12845; BRENDA BR49854
24. (3S)-2,3-epoxy-2,3-dihydrosqualene = beta-seco-amyrin
   enzyme: beta-seco-amyrin synthase (EC 5.4.99.54)
   note: natural substrates
   ids: MetaCyc RXN-12846; BRENDA BR49856
25. (3S,22S)-2,3:22,23-diepoxy-2,3,22,23-tetrahydrosqualene = pre-alpha-onocerin
   enzyme: pre-alpha-onocerin synthase (EC 5.4.99.65)
   note: natural substrates
   ids: MetaCyc RXN-19013; BRENDA BR52228,BS440567
26. pre-alpha-onocerin = alpha-onocerin
   enzyme: alpha-onocerin synthase (EC 5.4.99.66)
   note: natural substrates
   ids: MetaCyc RXN-19014; BRENDA BR52229
27. (3S)-2,3-epoxy-2,3-dihydrosqualene = achilleol A
   enzyme:  (EC 5.4.99); Lanosterol synthase (EC 5.4.99.7)
   note: natural substrates
   ids: MetaCyc RXN-20254; BRENDA BS427766
28. beta-allopyranose = beta-allofuranose
   enzyme: D-ribose pyranase (EC 5.4.99.62)
   note: natural substrates
   ids: MetaCyc RXN-15710; BRENDA BS428436
29. isovaleryl-CoA = pivalyl-CoA
   enzyme: isobutyryl-CoA mutase (EC 5.4.99.13)
   note: natural substrates
   ids: MetaCyc RXN-18585; SABIO-RK 14743; BRENDA BS445573
30. (3S)-2,3-epoxy-2,3-dihydrosqualene = tirucalla-7,24-dien-3beta-ol
   enzyme: tirucalladienol synthase (EC 5.4.99.56)
   note: natural substrates
   ids: BRENDA BR49858
31. starch = alpha,alpha-trehalose
   enzyme: maltose alpha-D-glucosyltransferase (EC 5.4.99.16)
   note: natural substrates, multi-step reaction
   ids: BRENDA BS393543
32. tRNA uridine <=> tRNA pseudouridine
   enzyme:  (EC 5.4.99); tRNA pseudouridine38-40 synthase (EC 5.4.99.12)
   note: natural substrates, nucleotide
   ids: KEGG R03020; MetaCyc RXN-20760
33. 23S rRNA uridine1911/1915/1917 = pseudouridine1911/1915/1917 in 23S rRNA
   enzyme: 23S rRNA pseudouridine1911/1915/1917 synthase (EC 5.4.99.23)
   note: natural substrates, nucleotide
   ids: MetaCyc RXN-11837
34. uridine955/2504/2580 in 23S rRNA = pseudouridine955/2504/2580 in 23S rRNA
   enzyme: 23S rRNA pseudouridine955/2504/2580 synthase (EC 5.4.99.24)
   note: natural substrates, nucleotide
   ids: MetaCyc RXN-11838
35. (3S)-2,3-epoxy-2,3-dihydrosqualene = tirucalla-7,24-diene-3beta-ol
   enzyme: tirucalladienol synthase (EC 5.4.99.56)
   note: natural substrates
   ids: MetaCyc RXN-12326
36. uridine31 in tRNA = pseudouridine31 in tRNA
   enzyme: tRNA pseudouridine31 synthase (EC 5.4.99.42)
   note: natural substrates, nucleotide
   ids: MetaCyc RXN-12499
37. uridine38/39 in tRNA = pseudouridine38/39 in tRNA
   enzyme: tRNA pseudouridine38/39 synthase (EC 5.4.99.45)
   note: natural substrates, nucleotide
   ids: MetaCyc RXN-12727
38. (3S)-2,3-epoxy-2,3-dihydrosqualene = isoarborinol
   enzyme:  (EC 5.4.99)
   note: natural substrates
   ids: MetaCyc RXN-14392
39. all-trans-geranylfarnesol = scalar-17(25)-en-19-ol
   enzyme:  (EC 5.4.99)
   note: natural substrates
   ids: MetaCyc RXN-15757
40. 2Z-geranylfarnesol = 18-episcalar-17(25)-en-19-ol
   enzyme:  (EC 5.4.99)
   note: natural substrates
   ids: MetaCyc RXN-15760
41. uridine in rRNA = pseudouridine in rRNA
   enzyme:  (EC 5.4.99)
   note: natural substrates, nucleotide
   ids: MetaCyc RXN-16477
42. uridine in mRNA = pseudouridine in mRNA
   enzyme:  (EC 5.4.99)
   note: natural substrates, nucleotide
   ids: MetaCyc RXN3O-9966
43. (3S)-2,3-epoxy-2,3-dihydrosqualene = bauerenol
   enzyme:  (EC 5.4.99)
   note: natural substrates
   ids: MetaCyc RXNQT-4181
44. pre-alpha-onocerin + H2O = tohogenol
   enzyme: tohogenol synthase (EC 5.4.99.B39)
   note: natural substrates
   ids: BRENDA BR52341
45. pre-alpha-onocerin = serratenediol
   enzyme: tohogenol synthase (EC 5.4.99.B39)
   note: natural substrates
   ids: BRENDA BR52342
46. (3S)-2,3-epoxy-2,3-dihydrosqualene = astertarone A
   enzyme: astertarone A synthase (EC 5.4.99.B40)
   note: natural substrates
   ids: BRENDA BR52661
47. (3S)-2,3-epoxy-2,3-dihydrosqualene = orysatinol
   enzyme: orysatinol synthase (EC 5.4.99.B41)
   note: natural substrates
   ids: BRENDA BR52662
48. UDP-N-acetyl-2-deoxy-2-amino-alpha-D-galactopyranose = UDP-N-acetyl-2-deoxy-2-amino-alpha-D-galactofuranose
   enzyme: UDP-galactopyranose mutase (EC 5.4.99.9)
   note: natural substrates
   ids: BRENDA BS427562
49. squalene = hop-22(29)-ene + hopanol
   enzyme: squalene-hopene cyclase (EC 5.4.99.17)
   note: natural substrates
   ids: BRENDA BS427537
50. sucrose = 1-O-alpha-D-glucopyranosyl-D-fructofuranose + alpha-D-glucosylpyranosyl-1,6-D-fructofuranose
   enzyme: isomaltulose synthase (EC 5.4.99.11)
   note: natural substrates
   ids: BRENDA BS427546
51. 23S rRNA uridine1911/uridine1915/uridine1917 = 23S rRNA pseudouridine1911/pseudouridine1915/pseudouridine1917
   enzyme: 23S rRNA pseudouridine1911/1915/1917 synthase (EC 5.4.99.23)
   note: natural substrates, generic, nucleotide
   ids: BRENDA BR49352
52. 23S rRNA uridine955/uridine2504/uridine2580 = 23S rRNA pseudouridine955/pseudouridine2504/pseudouridine2580
   enzyme: 23S rRNA pseudouridine955/2504/2580 synthase (EC 5.4.99.24)
   note: natural substrates, generic, nucleotide
   ids: BRENDA BR49353
53. tRNA uridine31 = tRNA pseudouridine31
   enzyme: tRNA pseudouridine31 synthase (EC 5.4.99.42)
   note: natural substrates, generic, nucleotide
   ids: BRENDA BR49730
54. 23S rRNA uridine = 23S rRNA pseudouridine
   enzyme: 23S rRNA pseudouridine(helix 69) synthase (EC 5.4.99.B4)
   note: natural substrates, generic, nucleotide
   ids: BRENDA BS390137
55. dTDP-alpha-D-fucopyranose = dTDP-beta-D-fuco-(1->4)-furanose
   enzyme: dTDP-fucopyranose mutase (EC 5.4.99.59)
   note: natural substrates
   ids: BRENDA BS421961
56. tRNA uridine38 = tRNA pseudouridine38
   enzyme: tRNA pseudouridine38-40 synthase (EC 5.4.99.12); tRNA pseudouridine38/39 synthase (EC 5.4.99.45)
   note: natural substrates, generic, nucleotide
   ids: BRENDA BS410406
57. tRNA uridine39 = tRNA pseudouridine39
   enzyme: tRNA pseudouridine38-40 synthase (EC 5.4.99.12); tRNA pseudouridine38/39 synthase (EC 5.4.99.45)
   note: natural substrates, generic, nucleotide
   ids: BRENDA BS410407
58. tRNA uridine38/39 = tRNA pseudouridine38/39
   enzyme: tRNA pseudouridine38/39 synthase (EC 5.4.99.45)
   note: natural substrates, generic, nucleotide
   ids: BRENDA BR49742
59. mitochondrial tRNAArg(UCU) uridine27 = mitochondrial tRNAArg(UCU) pseudouridine27
   enzyme: mitochondrial tRNA pseudouridine27/28 synthase (EC 5.4.99.44)
   note: natural substrates, generic, nucleotide
   ids: BRENDA BS413462
60. mitochondrial tRNALys(UUU) uridine28 = mitochondrial tRNALys(UUU) pseudouridine28
   enzyme: mitochondrial tRNA pseudouridine27/28 synthase (EC 5.4.99.44)
   note: natural substrates, generic, nucleotide
   ids: BRENDA BS413463
61. tRNA uridine26 = tRNA pseudouridine26
   enzyme: multisite-specific tRNA pseudouridine synthase (EC 5.4.99.B22)
   note: natural substrates, generic, nucleotide
   ids: BRENDA BR49732
62. tRNA uridine27 = tRNA pseudouridine27
   enzyme: multisite-specific tRNA pseudouridine synthase (EC 5.4.99.B22)
   note: natural substrates, generic, nucleotide
   ids: BRENDA BR49733
63. tRNA uridine28 = tRNA pseudouridine28
   enzyme: multisite-specific tRNA pseudouridine synthase (EC 5.4.99.B22)
   note: natural substrates, generic, nucleotide
   ids: BRENDA BR49734
64. tRNA uridine30 = tRNA pseudouridine30
   enzyme: multisite-specific tRNA pseudouridine synthase (EC 5.4.99.B22)
   note: natural substrates, generic, nucleotide
   ids: BRENDA BR49735
65. tRNA uridine34 = tRNA pseudouridine34
   enzyme: multisite-specific tRNA pseudouridine synthase (EC 5.4.99.B22)
   note: natural substrates, generic, nucleotide
   ids: BRENDA BR49736
66. tRNA uridine36 = tRNA pseudouridine36
   enzyme: multisite-specific tRNA pseudouridine synthase (EC 5.4.99.B22)
   note: natural substrates, generic, nucleotide
   ids: BRENDA BR49738
67. tRNA uridine67 = tRNA pseudouridine67
   enzyme: multisite-specific tRNA pseudouridine synthase (EC 5.4.99.B22)
   note: natural substrates, generic, nucleotide
   ids: BRENDA BR49740
68. 23S rRNA(helix 69) uridine = 23S rRNA(helix 69) pseudouridine
   enzyme: 23S rRNA pseudouridine(helix 69) synthase (EC 5.4.99.B4)
   note: natural substrates, generic, nucleotide
   ids: BRENDA BR51014
69. pre-tRNATyr(GUA) uridine35 = pre-tRNATyr(GUA) pseudouridine35
   enzyme: pre-tRNA pseudouridine35 synthase (EC 5.4.99.B38)
   note: natural substrates, generic, nucleotide
   ids: BRENDA BR51148
70. Pyrococcus abyssi tRNATyr(GUA) uridine35 = Pyrococcus abyssi tRNATyr(GUA) pseudouridine35
   enzyme: tRNA pseudouridine13 synthase (EC 5.4.99.27)
   note: natural substrates, generic, nucleotide
   ids: BRENDA BS427518
71. KAR2 mRNA uridine = KAR2 mRNA pseudouridine
   enzyme: multisite-specific tRNA pseudouridine synthase (EC 5.4.99.B22)
   note: natural substrates, generic
   ids: BRENDA BS444345
72. mitochondrial tRNAPhe uridine39 = mitochondrial tRNAPhe pseudouridine39
   enzyme: multisite-specific tRNA pseudouridine synthase (EC 5.4.99.B22)
   note: natural substrates, generic
   ids: BRENDA BS444370
73. RPL11a mRNA uridine68 = RPL11a mRNA pseudouridine68
   enzyme: multisite-specific tRNA pseudouridine synthase (EC 5.4.99.B22)
   note: natural substrates, generic
   ids: BRENDA BS444398
74. TEF1 mRNA uridine239 = TEF1 mRNA pseudouridine239
   enzyme: multisite-specific tRNA pseudouridine synthase (EC 5.4.99.B22)
   note: natural substrates, generic
   ids: BRENDA BS444410
75. 2,3-monoepoxysqualene = lanosterol
   enzyme: Lanosterol synthase (EC 5.4.99.7)
   note: natural substrates
   ids: BRENDA BS378378
76. citronellal = isopulegol
   enzyme: squalene-hopene cyclase (EC 5.4.99.17)
   note: natural substrates
   ids: BRENDA BS427413